Relations of Homo sapiens METTL15P1 in Comparative Toxicogenomics Database, through Pathway Commons

METTL15P1 is affected by ethylparaben [PMID 37690743].